# ACVR 1/1B/2/2B
Organism: Homo sapiens

Ligands in cell-cell communication lists:
inhibin, alpha (INHA / activin A): listed by Kirouac 2010
inhibin, beta A (INHBA / activin AB alpha polypeptide): listed by Kirouac 2010
inhibin, beta B (INHBB / activin AB beta polypeptide): listed by Kirouac 2010